Organism: Ovis aries (Sheep)

Member: Cytochrome P450 11B1, mitochondrial, gene CYP11B1, UniProt P51663, EC 1.14.15.4, 1.14.15.5
  a steroid + 2 reduced [adrenodoxin] + O2 + 2 H(+) => an 11beta-hydroxysteroid + 2 oxidized [adrenodoxin] + H2O [RHEA:15629]
  11-deoxycortisol + 2 reduced [adrenodoxin] + O2 + 2 H(+) => cortisol + 2 oxidized [adrenodoxin] + H2O [RHEA:46100]
  21-hydroxyprogesterone + 2 reduced [adrenodoxin] + O2 + 2 H(+) => corticosterone + 2 oxidized [adrenodoxin] + H2O [RHEA:46104]
  corticosterone + 2 reduced [adrenodoxin] + O2 + 2 H(+) => 18-hydroxycorticosterone + 2 oxidized [adrenodoxin] + H2O [RHEA:11872]
  18-hydroxycorticosterone + 2 reduced [adrenodoxin] + O2 + 2 H(+) => aldosterone + 2 oxidized [adrenodoxin] + 2 H2O [RHEA:50792]
  21-hydroxyprogesterone + 2 reduced [adrenodoxin] + O2 + 2 H(+) => 19-hydroxy-11-deoxycorticosterone + 2 oxidized [adrenodoxin] + H2O [RHEA:76155]
  19-hydroxy-11-deoxycorticosterone + 2 reduced [adrenodoxin] + O2 + 2 H(+) => 19-oxo-11-deoxycorticosterone + 2 oxidized [adrenodoxin] + 2 H2O [RHEA:76439]
  Cofactors: heme
  Location: Mitochondrion inner membrane; Peripheral membrane protein
  Function: A cytochrome P450 monooxygenase that catalyzes the biosynthesis of aldosterone and other adrenal corticoids. Differing from other species (such as human, rat and mice), it is able to catalyze three sequential oxidative reactions of 11-deoxycorticosterone (21-hydroxyprogesterone), namely 11-beta hydroxylation, followed by two successive oxidations at C18 yielding 18-hydroxy and then 18-oxo intermediates, and ending with the formation of aldosterone. Steroid 11beta, 18- and 19-hydroxylase. Mechanistically, uses molecular oxygen inserting one oxygen atom into a substrate and reducing the second into a water molecule. Two electrons are provided by NADPH via a two-protein mitochondrial transfer system comprising flavoprotein FDXR (adrenodoxin/ferredoxin reductase) and nonheme iron-sulfur protein FDX1 or FDX2 (adrenodoxin/ferredoxin).
  Evidence for the pathway: by similarity
Member: Steroid 17-alpha-hydroxylase/17,20 lyase, gene CYP17A1, UniProt Q29497, EC 1.14.14.19, 1.14.14.32
  a C21-steroid + reduced [NADPH--hemoprotein reductase] + O2 => a 17alpha-hydroxy-C21-steroid + oxidized [NADPH--hemoprotein reductase] + H2O + H(+) [RHEA:65760]
  progesterone + reduced [NADPH--hemoprotein reductase] + O2 => 17alpha-hydroxyprogesterone + oxidized [NADPH--hemoprotein reductase] + H2O + H(+) [RHEA:46308]
  pregnenolone + reduced [NADPH--hemoprotein reductase] + O2 => 17alpha-hydroxypregnenolone + oxidized [NADPH--hemoprotein reductase] + H2O + H(+) [RHEA:50236]
  17alpha-hydroxyprogesterone + reduced [NADPH--hemoprotein reductase] + O2 => androst-4-ene-3,17-dione + acetate + oxidized [NADPH--hemoprotein reductase] + H2O + 2 H(+) [RHEA:14753]
  17alpha-hydroxyprogesterone + reduced [NADPH--hemoprotein reductase] + O2 => 16alpha,17alpha-dihydroxyprogesterone + oxidized [NADPH--hemoprotein reductase] + H2O + H(+) [RHEA:53216]
  16alpha,17alpha-dihydroxyprogesterone + reduced [NADPH--hemoprotein reductase] + O2 => 6beta,16alpha,17alpha-trihydroxyprogesterone + oxidized [NADPH--hemoprotein reductase] + H2O + H(+) [RHEA:53220]
  17alpha-hydroxypregnenolone + reduced [NADPH--hemoprotein reductase] + O2 => 3beta-hydroxyandrost-5-en-17-one + acetate + oxidized [NADPH--hemoprotein reductase] + H2O + 2 H(+) [RHEA:50244]
  16alpha,17alpha-dihydroxypregnenolone + reduced [NADPH--hemoprotein reductase] + O2 => 3beta,16alpha-dihydroxy-androst-5-en-17-one + acetate + oxidized [NADPH--hemoprotein reductase] + H2O + 2 H(+) [RHEA:53224]
  3beta-hydroxyandrost-5-en-17-one + reduced [NADPH--hemoprotein reductase] + O2 => 3beta,16alpha-dihydroxy-androst-5-en-17-one + oxidized [NADPH--hemoprotein reductase] + H2O + H(+) [RHEA:47220]
  androst-4-ene-3,17-dione + reduced [NADPH--hemoprotein reductase] + O2 => 16alpha-hydroxyandrost-4-ene-3,17-dione + oxidized [NADPH--hemoprotein reductase] + H2O + H(+) [RHEA:53228]
  Cofactors: heme
  Regulation: Regulated predominantly by intracellular cAMP levels. The 17,20-lyase activity is stimulated by cytochrome b5, which acts as an allosteric effector increasing the Vmax of the lyase activity.
  Location: Endoplasmic reticulum membrane. Microsome membrane
  Evidence for the pathway: by similarity
Member: Cytochrome P450 1A1, gene CYP1A1, UniProt P56591, EC 1.14.14.1, 4.2.1.152
  an alcohol + oxidized [NADPH--hemoprotein reductase] + H2O + H(+) => an organic molecule + reduced [NADPH--hemoprotein reductase] + O2 [RHEA:17149]
  estrone + reduced [NADPH--hemoprotein reductase] + O2 => 2-hydroxyestrone + oxidized [NADPH--hemoprotein reductase] + H2O + H(+) [RHEA:47208]
  estrone + reduced [NADPH--hemoprotein reductase] + O2 => 4-hydroxyestrone + oxidized [NADPH--hemoprotein reductase] + H2O + H(+) [RHEA:47292]
  estrone + reduced [NADPH--hemoprotein reductase] + O2 => 6alpha-hydroxyestrone + oxidized [NADPH--hemoprotein reductase] + H2O + H(+) [RHEA:47308]
  estrone + reduced [NADPH--hemoprotein reductase] + O2 => 15alpha-hydroxyestrone + oxidized [NADPH--hemoprotein reductase] + H2O + H(+) [RHEA:47312]
  estrone + reduced [NADPH--hemoprotein reductase] + O2 => 16alpha-hydroxyestrone + oxidized [NADPH--hemoprotein reductase] + H2O + H(+) [RHEA:47204]
  17beta-estradiol + reduced [NADPH--hemoprotein reductase] + O2 => 2-hydroxy-17beta-estradiol + oxidized [NADPH--hemoprotein reductase] + H2O + H(+) [RHEA:47212]
  17beta-estradiol + reduced [NADPH--hemoprotein reductase] + O2 => 4-hydroxy-17beta-estradiol + oxidized [NADPH--hemoprotein reductase] + H2O + H(+) [RHEA:47280]
  17beta-estradiol + reduced [NADPH--hemoprotein reductase] + O2 => 6alpha-hydroxy-17beta-estradiol + oxidized [NADPH--hemoprotein reductase] + H2O + H(+) [RHEA:47284]
  17beta-estradiol + reduced [NADPH--hemoprotein reductase] + O2 => 7alpha-hydroxy-17beta-estradiol + oxidized [NADPH--hemoprotein reductase] + H2O + H(+) [RHEA:47288]
  17beta-estradiol + reduced [NADPH--hemoprotein reductase] + O2 => 15alpha-hydroxy-17beta-estradiol + oxidized [NADPH--hemoprotein reductase] + H2O + H(+) [RHEA:47276]
  (5Z,8Z,11Z)-eicosatrienoate + reduced [NADPH--hemoprotein reductase] + O2 => 19-hydroxy-(5Z,8Z,11Z)-eicosatrienoate + oxidized [NADPH--hemoprotein reductase] + H2O + H(+) [RHEA:50076]
  (5Z,8Z,11Z,14Z)-eicosatetraenoate + reduced [NADPH--hemoprotein reductase] + O2 => 16-hydroxy-(5Z,8Z,11Z,14Z)-eicosatetraenoate + oxidized [NADPH--hemoprotein reductase] + H2O + H(+) [RHEA:49972]
  (5Z,8Z,11Z,14Z)-eicosatetraenoate + reduced [NADPH--hemoprotein reductase] + O2 => 17-hydroxy-(5Z,8Z,11Z,14Z)-eicosatetraenoate + oxidized [NADPH--hemoprotein reductase] + H2O + H(+) [RHEA:49968]
  (5Z,8Z,11Z,14Z)-eicosatetraenoate + reduced [NADPH--hemoprotein reductase] + O2 => 18-hydroxy-(5Z,8Z,11Z,14Z)-eicosatetraenoate + oxidized [NADPH--hemoprotein reductase] + H2O + H(+) [RHEA:39811]
  (5Z,8Z,11Z,14Z)-eicosatetraenoate + reduced [NADPH--hemoprotein reductase] + O2 => 19-hydroxy-(5Z,8Z,11Z,14Z)-eicosatetraenoate + oxidized [NADPH--hemoprotein reductase] + H2O + H(+) [RHEA:39759]
  (5Z,8Z,11Z,14Z,17Z)-eicosapentaenoate + reduced [NADPH--hemoprotein reductase] + O2 => 19-hydroxy-(5Z,8Z,11Z,14Z,17Z)-eicosapentaenoate + oxidized [NADPH--hemoprotein reductase] + H2O + H(+) [RHEA:39787]
  (5Z,8Z,11Z,14Z)-eicosatetraenoate + reduced [NADPH--hemoprotein reductase] + O2 => (8R,9S)-epoxy-(5Z,11Z,14Z)-eicosatrienoate + oxidized [NADPH--hemoprotein reductase] + H2O + H(+) [RHEA:49884]
  (5Z,8Z,11Z,14Z)-eicosatetraenoate + reduced [NADPH--hemoprotein reductase] + O2 => (11R,12S)-epoxy-(5Z,8Z,14Z)-eicosatrienoate + oxidized [NADPH--hemoprotein reductase] + H2O + H(+) [RHEA:49880]
  (5Z,8Z,11Z,14Z)-eicosatetraenoate + reduced [NADPH--hemoprotein reductase] + O2 => (14S,15R)-epoxy-(5Z,8Z,11Z)-eicosatrienoate + oxidized [NADPH--hemoprotein reductase] + H2O + H(+) [RHEA:49856]
  (5Z,8Z,11Z,14Z)-eicosatetraenoate + reduced [NADPH--hemoprotein reductase] + O2 => (14R,15S)-epoxy-(5Z,8Z,11Z)-eicosatrienoate + oxidized [NADPH--hemoprotein reductase] + H2O + H(+) [RHEA:49860]
  (5Z,8Z,11Z,14Z,17Z)-eicosapentaenoate + reduced [NADPH--hemoprotein reductase] + O2 => (17R,18S)-epoxy-(5Z,8Z,11Z,14Z)-eicosatetraenoate + oxidized [NADPH--hemoprotein reductase] + H2O + H(+) [RHEA:39779]
  (4Z,7Z,10Z,13Z,16Z,19Z)-docosahexaenoate + reduced [NADPH--hemoprotein reductase] + O2 => (19S,20R)-epoxy-(4Z,7Z,10Z,13Z,16Z)-docosapentaenoate + oxidized [NADPH--hemoprotein reductase] + H2O + H(+) [RHEA:52124]
  (4Z,7Z,10Z,13Z,16Z,19Z)-docosahexaenoate + reduced [NADPH--hemoprotein reductase] + O2 => (19R,20S)-epoxy-(4Z,7Z,10Z,13Z,16Z)-docosapentaenoate + oxidized [NADPH--hemoprotein reductase] + H2O + H(+) [RHEA:52120]
  all-trans-retinol + reduced [NADPH--hemoprotein reductase] + O2 => all-trans-retinal + oxidized [NADPH--hemoprotein reductase] + 2 H2O + H(+) [RHEA:42092]
  all-trans-retinal + reduced [NADPH--hemoprotein reductase] + O2 => all-trans-retinoate + oxidized [NADPH--hemoprotein reductase] + H2O + 2 H(+) [RHEA:42088]
  (13S)-hydroperoxy-(9Z,11E)-octadecadienoate => 13-oxo-(9Z,11E)-octadecadienoate + H2O [RHEA:48716]
  (12S)-hydroperoxy-(5Z,8Z,10E,14Z)-eicosatetraenoate => 12-oxo-(5Z,8Z,10E,14Z)-eicosatetraenoate + H2O [RHEA:37947]
  (15S)-hydroperoxy-(5Z,8Z,11Z,13E)-eicosatetraenoate => 15-oxo-(5Z,8Z,11Z,13E)-eicosatetraenoate + H2O [RHEA:48636]
  (5S)-hydroperoxy-(6E,8Z,11Z,14Z)-eicosatetraenoate => 5-oxo-(6E,8Z,11Z,14Z)-eicosatetraenoate + H2O [RHEA:48632]
  Cofactors: heme
  Location: Endoplasmic reticulum membrane; Peripheral membrane protein. Mitochondrion inner membrane; Peripheral membrane protein. Microsome membrane; Peripheral membrane protein. Cytoplasm
  Function: A cytochrome P450 monooxygenase involved in the metabolism of various endogenous substrates, including fatty acids, steroid hormones and vitamins. Mechanistically, uses molecular oxygen inserting one oxygen atom into a substrate, and reducing the second into a water molecule, with two electrons provided by NADPH via cytochrome P450 reductase (CPR; NADPH-ferrihemoprotein reductase). Catalyzes the hydroxylation of carbon-hydrogen bonds. Exhibits high catalytic activity for the formation of hydroxyestrogens from estrone (E1) and 17beta-estradiol (E2), namely 2-hydroxy E1 and E2, as well as D-ring hydroxylated E1 and E2 at the C15alpha and C16alpha positions. Displays different regioselectivities for polyunsaturated fatty acids (PUFA) hydroxylation. Catalyzes the epoxidation of double bonds of certain PUFA. Converts arachidonic acid toward epoxyeicosatrienoic acid (EET) regioisomers, 8,9-, 11,12-, and 14,15-EET, that function as lipid mediators in the vascular system. Displays an absolute stereoselectivity in the epoxidation of eicosapentaenoic acid (EPA) producing the 17(R),18(S) enantiomer. May play an important role in all-trans retinoic acid biosynthesis in extrahepatic tissues. Catalyzes two successive oxidative transformation of all-trans retinol to all-trans retinal and then to the active form all-trans retinoic acid. May also participate in eicosanoids metabolism by converting hydroperoxide species into oxo metabolites (lipoxygenase-like reaction, NADPH-independent).
  Evidence for the pathway: by similarity

Pathway: Steroid hormone biosynthesis in Ovis aries (Sheep).
